snap25b (ZFIN:ZDB-GENE-980526-392)
Organism: Danio rerio
Type: Gene Ontology causal activity model

Annotated activities:
- snap25b acts causally upstream of or within locomotory behavior [mutant phenotype: PMID 27605615]
- snap25b acts causally upstream of or within clustering of voltage-gated sodium channels [mutant phenotype: PMID 27902705]